pinoresinol degradation

Organisms with evidence: Pseudomonas sp. SG-MS2, Sphingomonas sp. SYK6, Pseudomonas sp. HR199, Sphingobium sp. SYK-6, Paraburkholderia phenoliruptrix, Cupriavidus pinatubonensis JMP134, Sphingobium indicum, Pseudomonas knackmussii, Corynebacterium glutamicum ATCC 13032, Rhizobium sp. MTP-10005, Rhodococcus jostii RHA1, Rhodococcus opacus, Pseudomonas sp. P51, Sphingobium chlorophenolicum, Hydrogenophaga intermedia
Source: MetaCyc
The source copy stores no step order; order and directions below are inferred from shared metabolites.

Identifier: PWY-7982
Pathway class: Aromatic Compound Degradation
Expected taxonomic range: Bacteria

Reaction steps:
1. (+)-pinoresinol + H2O + 2 oxidized azurin => (+)-6-hydroxypinoresinol + 2 reduced azurin + 2 H+ (EC 1.17.9.2; RXN-19409)
   enzyme: (+)-pinoresinol hydroxylase [Pseudomonas sp. SG-MS2], encoded by pinA, pinB
2. (+)-6-hydroxypinoresinol + H2O + an oxidized unknown electron carrier => 4-(4-hydroxy-3-methoxyphenyl)-tetrahydro-3H-furo[3,4-c]furan-1-one + 2-methoxyhydroquinone + a reduced unknown electron carrier (RXN-19410)
   no enzyme is linked to this step in the database
3. 4-(4-hydroxy-3-methoxyphenyl)-tetrahydro-3H-furo[3,4-c]furan-1-one + H2O => 5-(4-hydroxy-3-methoxyphenyl)-4-(hydroxymethyl)oxolane-3-carboxylate + H+ (EC 3.1.1.-; RXN-19413)
   no enzyme is linked to this step in the database
4. 5-(4-hydroxy-3-methoxyphenyl)-4-(hydroxymethyl)oxolane-3-carboxylate => vanillin + an unknown compound (RXN-19414)
   no enzyme is linked to this step in the database
5. 4-(4-hydroxy-3-methoxyphenyl)-tetrahydro-3H-furo[3,4-c]furan-1-one + H2O + an oxidized unknown electron carrier => 4-hydroxy-4-(4-hydroxy-3-methoxyphenyl)-tetrahydrofuro[3,4-c]furan-1-one + a reduced unknown electron carrier (RXN-19411)
   no enzyme is linked to this step in the database
   follows step 2
6. 4-hydroxy-4-(4-hydroxy-3-methoxyphenyl)-tetrahydrofuro[3,4-c]furan-1-one => vanillin + an unknown compound (RXN-19415)
   no enzyme is linked to this step in the database
7. vanillin + H2O + NAD+ => vanillate + NADH + 2 H+ (EC 1.2.1.67; 1.2.1.67-RXN)
   enzyme: vanillin dehydrogenase [Sphingomonas sp. SYK6], encoded by ligV (A2PZP3)
   enzyme: vanillin dehydrogenase [Pseudomonas sp. HR199], encoded by vdh (O05619)
   enzyme: vanillin dehydrogenase [Sphingobium sp. SYK-6], encoded by bzaA (G2IKR4), desV (G2IKV5)
   follows step 4
8. 2-methoxyhydroquinone + oxygen => (2Z,4E)-4-hydroxy-6-methoxy-6-oxohexa-2,4-dienoate + H+ (EC 1.13.11.66; RXN-21348)
   no enzyme is linked to this step in the database
   follows step 2
9. (2Z,4E)-4-hydroxy-6-methoxy-6-oxohexa-2,4-dienoate => 2-maleylacetate (RXN-21349)
   no enzyme is linked to this step in the database
10. 2-maleylacetate + NAD(P)H + H+ => 3-oxoadipate + NAD(P)+ (EC 1.3.1.32; MALEYLACETATE-REDUCTASE-RXN)
   enzyme: maleylacetate reductase, encoded by pnpE (C1I208)
   enzyme: maleylacetate reductase [Burkholderia phenoliruptrix], encoded by tftE (Q45072)
   enzyme: 2-maleylacetate reductase [Ralstonia eutropha], encoded by tcpD (Q471H8)
   enzyme: maleylacetate reductase [Sphingobium japonicum], encoded by linF (SJA_C2-04820)
   enzyme: 2-maleylacetate reductase, encoded by clcE
   enzyme: maleylacetate reductase [Pseudomonas knackmussii], encoded by clcE (O30847)
   enzyme: maleylacetate reductase [Ralstonia eutropha], encoded by tfdFI (Reut_D6463)
   enzyme: maleylacetate reductase [Corynebacterium glutamicum], encoded by Cgl1159 (Q8NR93), Cgl3057 (Q8NL91)
   enzyme: maleylacetate reductase [Rhizobium sp. MTP-10005], encoded by graC (A1IIX4)
   enzyme: maleylacetate reductase [Rhodococcus jostii], encoded by tsdD (Q0SFL7)
   enzyme: maleylacetate reductase [Rhodococcus opacus], encoded by macA (O84992)
   enzyme: 2-maleylacetate reductase [Pseudomonas sp. P51], encoded by tcbF (P27101)
   enzyme: maleylacetate reductase [Sphingobium chlorophenolicum], encoded by pcpE (Q8KN40)
   enzyme: 2-maleylacetate reductase [Hydrogenophaga intermedia], encoded by MAR

Genes (20): pinA, pinB, ligV, vdh, bzaA, desV, pnpE, tftE, tcpD, linF, clcE, tfdFI, Cgl1159, graC, tsdD, macA, tcbF, pcpE, Cgl3057, MAR
